enviPath rule mono Carbonate > Alcohol: [#8-]-[#6](=O)-[#8:1]-[#6,#7:2]>>[#8:1]-[#6,#7:2]

[#8-]-[#6](=O)-[#8:1]-[#6,#7:2]
[#8:1]-[#6,#7:2]